Candidate Homo sapiens genes, from OCR of the figure and alias matching: CA1, RHOA, MT-CO1, MT-CO2, FAS, ACLY, SCD, HMGCR

Caption: Lipid metabolism and pathways closely related to the occurrence and development of tumors. (A) PPAR signaling (). The complete transcriptional activity of PPAR requires the binding of homologous lipid ligands. Endogenous PPAR ligands are originated from the nuclear membrane or transferred from the cytoplasm. PPAR can shuttle between the nucleus and cytoplasm, and it is mainly located in the nucleus. Ligand binding promotes PPAR conformational changes, enabling PPAR to interact with another nuclear receptor (retinoic acid IDX receptor, RXR) to form heterodimerization. The combination of PPAR heterodimer with PPAR response element (PPRE) in the target gene promoter activates the expression of related genes. (B) The metabolism pathway of fatty acid and cholesterol (). There are two sources of intracellular fatty acids: intake of exogenous fatty acids and de novo synthesis of fatty acids. Exogenous fatty acids can be absorbed by cells through specific transporters, e.g., CD36, FATP, and FABPpm. Endogenous fatty acid synthesis begins with the product of acetyl-CoA from the tricarboxylic acid cycle (TCA) and depends on the activity of fatty acid synthase (FAS). The intracellular fatty acids are stored in lipid droplets (LD). Fatty acids will be catalyzed through mitochondria β-oxidation to produce energy. Intracellular cholesterol homeostasis mainly includes the regulation of de novo synthesis, uptake, storage, and efflux. Cells can absorb exogenous cholesterol through receptors, e.g., LDLR and VLDL. Endogenous cholesterol is synthesized by the mevalonate pathway. Excessive cholesterol in the cells will be transported outside through transporters, e.g., ABCA1, ABCG1, or converted into cholesterol esters by ACAT1 catalysis and stored in a form of lipid droplets. Cholesterol can be converted into cholesterol derivatives under the action of related enzymes e.g., CYP27A1 to support life activities. (C) Arachidonic acid and PGE2 signaling (). Arachidonic acid (AA) is a polyunsaturated fatty acid that forms the phospholipid domain of cell membranes and could be released from the cell membrane by cytoplasmic phospholipase A2 (PLA2). Free AA is metabolized to PGG2 and PGH2 by cyclooxygenase-1 (COX-1) or COX-2. PGH2 is relatively unstable and successively metabolized to PGE2 by cPGES and mPGES1/2. PGE2 could bind to four GPCRs (EP1-EP4). Different receptors are coupled to different signaling pathways. Reprinted under the Creative Commons CC BY license.
Paper: Lipid Metabolism Regulation Based on Nanotechnology for Enhancement of Tumor Immunity. Bin Tu, et al. Front Pharmacol. 2022;13:840440. PMC8980325, F1
Pathway figure: Lipid Metabolism Regulation Based on Nanotechnology for Enhancement of Tumor Immunity
